MNXR158773: Steryl-Ester Acylhydrolase

Reaction: Cholesterol-Ester-7-Hexa + H2O = 7-Palmitoleic acid + cholesterol
Not balanced or not checked.
Compounds:
- Cholesterol-Ester-7-Hexa (MNXM1092251; biggM:M01477)
- H2O (WATER; mnx:WATER), H2O, charge 0, SMILES [H]O[H]
- 7-Palmitoleic acid (MNXM149560; chebi:165483), C16H30O2, charge 0, SMILES CCCCCCCCC/C=C/CCCCC(=O)O
- cholesterol (MNXM726122; chebi:16113), C27H46O, charge 0, SMILES CC(C)CCC[C@@H](C)[C@H]1CC[C@H]2[C@@H]3CC=C4C[C@@H](O)CC[C@]4(C)[C@H]3CC[C@]12C

The same reaction in each source database:
- BiGG HMR_3692 (Steryl-Ester Acylhydrolase): H+ + Chsterol c + 7Z-Hexadecenoic Acid = H2O H2O + Cholesterol-Ester-7-Hexa
